MNXR132450: reaction in the MetaNetX namespace

Reaction: Caldesmon-caltropin(Ca2+) complex = Caldesmon + Caltropin(Ca2+)
Not balanced or not checked.
Compounds:
- Caldesmon-caltropin(Ca2+) complex (MNXM163767; sabiorkM:29609)
- Caldesmon (MNXM16501; keggC:C00759)
- Caltropin(Ca2+) (MNXM167374; sabiorkM:29610)

The same reaction in each source database:
- SABIO-RK 13906: Caldesmon + Caltropin(Ca2+) = Caldesmon-caltropin(Ca2+) complex
